LPS lipid A biosynthesis in Leptospira biflexa serovar Patoc (strain Patoc 1 / Ames)

Class: Bacterial outer membrane biogenesis

Member: UDP-3-O-acylglucosamine N-acyltransferase, gene lpxD (LBF_0635), UniProt B0SCK5, EC 2.3.1.191
  a UDP-3-O-[(3R)-3-hydroxyacyl]-alpha-D-glucosamine + a (3R)-hydroxyacyl-[ACP] = a UDP-2-N,3-O-bis[(3R)-3-hydroxyacyl]-alpha-D-glucosamine + holo-[ACP] + H(+) [RHEA:53836]
  Evidence for the pathway: by sequence model
